Pathway figure: RAF-MEK-ERK signaling pathway in hairy cell leukemia
Paper: Recent advances in understanding and managing hairy cell leukemia. Tobias Roider, et al. F1000Res. 2018;7:F1000 Faculty Rev-509. PMC5931274, F1
Automatic matches of the figure's words to Homo sapiens gene names (unchecked): KRAS, HRAS, NRAS, BRAF, ZHX2, ARAF, RAF1, MAP2K1, MAP2K2, MAP2K7, MAPK3, MAPK1

Caption: The figure shows the RAF-MEK-ERK signaling pathway in hairy cell leukemia and highlights targets for therapeutic intervention.
